Regulon: RbkR regulon
Species: Thermoplasma volcanium GSS1
Database: RegPrecise 3
Biological process: Riboflavin biosynthesis
Effector: Flavin mononucleotide
Regulator family: [Other]
Regulator locus tag: TVN0519
Regulog: RbkR - Thermoplasmatales
Regulator type: Transcription factor
Size: 1 genes in 1 operons
Method: comparative genomics reconstruction; positions are relative to the first gene's start codon

Regulated operons:
- ribT. Sites: TTACTAATATATGAGTAT at -56 (score 5.4); TTACTCAAATTTTATATA at -38 (score 4.2). Genes: ribT (TVN0303): Predicted riboflavin transporter.
